Organism: Mus musculus

Receptors in cell-cell communication lists:
- Klrk1 (NKG2-D type II integral membrane protein): listed by CellChatDB v2, ConnectomeDB2025; MHC-I signalling; cell-cell contact; PMID 24223577, 10894171
- Klrk1+Hcst: listed by CellChatDB v2; NKG2D signalling; cell-cell contact; PMID 10894171, 24223578

Ligand: H60a